Reaction: H2O + Lichenin <-> Unknown (SABIO-RK)

Streptococcus bovis: licheninase (EC 3.2.1.73), O07856. Source: Isolation and overexpression of a gene encoding an extracellular beta-(1,3-1,4)-glucanase from Streptococcus bovis JB1 (PMID 9327538).
  - H2O + Lichenin => Unknown